Organism: Homo sapiens
Source: UniProt keyword, keyword

Members (13):
DNAJC30, MT-ATP6, MT-CO1, MT-CO3, MT-CYB, MT-ND1, MT-ND2, MT-ND4, MT-ND4L, MT-ND5, MT-ND6, NDUFS2, PRICKLE3

Category: Leber hereditary optic neuropathy